# SO3494 regulon

Organism: Shewanella putrefaciens CN-32
Source: RegPrecise 3
Regulator type: Transcription factor
Regulation mode: repressor
Size: 3 genes in 2 operons
Method: comparative genomics reconstruction; positions are relative to the first gene's start codon

Regulated operons:
- mexE-mexF. Sites: TTAATACCAGTCGGTACATA at -170 (score 5.9); TTTTTACCAGTCGGTATTTA at -97 (score 6). Genes: mexE (Sputcn32_2792): RND multidrug efflux membrane fusion protein MexE; mexF (Sputcn32_2791): Acriflavin resistance protein.
- SO3494. Sites: TAAATACCGACTGGTAAAAA at -339 (score 6); TATGTACCGACTGGTATTAA at -266 (score 5.9). Genes: SO3494 (Sputcn32_2793): Transcriptional regulator, TetR family.

Biological process: Multidrug resistance
Regulator family: TetR
Regulator locus tag: Sputcn32_2793
Regulog: SO3494 - Shewanellaceae
